# Tolperisone
KEGG drug group DG00766

Class:
  Musculo-skeletal system agent
  DG02029  Muscle relaxant
  DG01974  Centrally acting muscle relaxant

Members:
  D08617  Tolperisone (INN)
  D01507  Tolperisone hydrochloride (JP18)

Comment:
  ATC code: M02AX06 M03BX04
